Possible Homo sapiens genes, matched automatically to the figure's text: DROSHA, DGCR8, AGO2, DBR1, RAN
Possible Mus musculus genes, matched automatically to the figure's text: Drosha, Dgcr8, Ago2, Dbr1, Ran

Caption: Schematic diagram of miRNA biogenesis. For canonical pathway, pri-miRNA is transcribed by Poll II from original miRNA genes in the nucleus. Then, pri-miRNA is processed into pre-miRNAs by a microprocessor complex consisting of Drosha and DGCR8. For non-canonical pathway, mirtron is transcribed from original miRNA genes. Then, mirtrons undergo splicing to form a lariat structure, which is further processed into pre-miRNAs by DBR1. Next, the pre-miRNAs are exported to the cytoplasm with the help of EXP5, GTP, and RAN. In the cytoplasm, the pre-miRNA is further recognized and processed into double-stranded miRNAs by the Dicer/TRBP/PACT complex. Subsequently, the double-stranded miRNAs are unwound into a guide strand and a passenger strand via Ago protein. The passenger strand is then degraded, whereas the guide strand is incorporated into RISC to form a mature miRNA. MiRNA binds to the 3’-UTR of mRNAs, and ten promotes its degradation. In addition, some pre-miRNAs (e.g., miR-451) can be cleaved by Ago2 to generate an intermediate 3’ end, which is then further trimmed.
Paper: Mechanisms of Action And Clinical Implications of MicroRNAs in the Drug Resistance of Gastric Cancer. Ying Liu, et al. Front Oncol. 2021;11:768918. PMC8667691, F1
Pathway figure: Action And Clinical Implications of MicroRNAs in the Drug Resistance of Gastric Cancer
